MNXR136435: rbs_68

Reaction: 3'-phosphoadenylyl sulfate (MNXM1104555) + Thioredoxin (MNXM741334) + H2O (WATER) = adenosine-3,5-biphosphate (MNXM15727) + sulfite (MNXM726339) + trdox (MNXM729079)
Not balanced or not checked.

The same reaction in each source database:
- ModelSEED rxn11037 (rbs_68): H2O + 3-phosphoadenylylsulfate + trdrd = Sulfite + trdox + adenosine-3,5-biphosphate
